# S-Substituted N-acetyl-L-cysteine
KEGG compound C05727
Also called: Mercapturic acid; N-Acetyl-L-cysteine S-conjugate

## Properties
- Formula: C5H8NO3SR

## Reactions
- Acetyl-CoA + S-Substituted L-cysteine <=> CoA + S-Substituted N-acetyl-L-cysteine (R04950, EC 2.3.1.80)
- S-Substituted N-acetyl-L-cysteine + H2O <=> S-Substituted L-cysteine + Acetate (R10553, EC 3.5.1.114, 3.5.1.14)
- Mycothiol S-conjugate + H2O <=> S-Substituted N-acetyl-L-cysteine + 1-O-(2-Amino-2-deoxy-alpha-D-glucopyranosyl)-1D-myo-inositol (R10617, EC 3.5.1.115)

## Pathways
- Glutathione metabolism (map00480)
- Metabolic pathways (map01100)

## Comment
- Generic compound in reaction hierarchy

## Cross-references
- PubChem: 8030
